Relations of Homo sapiens CCDC6 in Comparative Toxicogenomics Database, through Pathway Commons
This database curates links between chemicals and genes. Its gene-to-gene pairs are inferred by rule, often only because both genes are linked to the same chemical, so the cited papers may not show a direct effect.

CCDC6 has its expression controlled by FGF2 [PMID 37664457].
CCDC6 has its state changed by ABCC1 [PMID 12018890, 23052202, 26598702]; AQP9 [PMID 15336539, 16968895, 19100828, 23563754, 25953102, 26598702]; CSF3 [PMID 22940758, 26598702]; OGA; SLC2A1 [PMID 17064664, 26598702].
CCDC6 is affected by (+)-catechin [PMID 24763279]; 2,3,7,8-tetrachlorodibenzodioxine [PMID 17517823]; 2-methylcholine [PMID 21179406]; 3-methylcholanthrene [PMID 20348232]; 4,4'-sulfonyldiphenol [PMID 34186270]; Arsenic [PMID 25304211]; Arsenic Trioxide [PMID 26598702]; FR900359 [PMID 37730182]; N(alpha)-methyl-L-tryptophan [PMID 31054353]; Nor-9-carboxy-delta9-THC [PMID 30521419]; aflatoxin B1 [PMID 27153756]; all-trans-retinoic acid [PMID 33167477]; aristolochic acid A [PMID 33212167]; benzo[a]pyrene diol epoxide I [PMID 19150397]; bisphenol A [PMID 31601247, 33670352, 34186270, 34947998, 37567409]; bortezomib [PMID 20977926]; cadmium atom [PMID 35301059]; caffeine [PMID 35688186]; chloropicrin [PMID 26352163]; cisplatin [PMID 27594783]; cobalt dichloride [PMID 19320972]; coumarin [PMID 35688186]; cyclosporin A [PMID 20106945, 25562108]; disodium selenite [PMID 18175754]; doxorubicin [PMID 29803840].
CCDC6 is affected by enzyme inhibitor [PMID 23301498]; fulvestrant [PMID 31601247]; hexadecanoic acid [PMID 28073184]; hydrogen peroxide [PMID 18951874]; ivermectin [PMID 32959892]; lead diacetate [PMID 22839698]; methyl methanesulfonate [PMID 23649840]; valproic acid [PMID 17963808, 25979313]; zinc protoporphyrin [PMID 22839698].
CCDC6 is in a complex with AHR.